Reaction: Pseudopelletierine (MNXM727813) = N-Methylpelletierine (MNXM7573)
Not balanced or not checked.
Compounds:
- Pseudopelletierine (MNXM727813; keggC:C10865), C9H15NO, charge 0, SMILES CN1C2CCCC1CC(=O)C2
- N-Methylpelletierine (MNXM7573; chebi:7321), C9H17NO, charge 0, SMILES CC(=O)CC1CCCCN1C

The same reaction in each source database:
- KEGG: N-Methylpelletierine <=> Pseudopelletierine
- ModelSEED: N-Methylpelletierine = 2 H+ + Pseudopelletierine

Names: R08425

Source identifiers: KEGG R08425, ModelSEED rxn12075
MetaNetX MNXR111970
